Relations of Homo sapiens MFSD6L in Comparative Toxicogenomics Database, through Pathway Commons
Pathway Commons computed the links between genes from records about chemicals. Many just mean that two genes share a chemical or a treatment in the cited papers.

MFSD6L has its state changed by CXCL8 [PMID 25435355, 28238931]; HSPA1A [PMID 25435355, 31730894].
MFSD6L is affected by benzo[a]pyrene [PMID 25435355, 27901495]; ethylparaben [PMID 37690743]; valproic acid [PMID 29154799].